Xylene degradation in Crypthecodinium cohnii
Subsystem of Berzins2022 - Crypthecodinium cohnii medium scale model (BioModels MODEL2112300001), a genome-scale metabolic model of Crypthecodinium cohnii. It holds 1 reaction.

1. Acetaldehyde dehydrogenase (acetylating), EC 1.2.1.10
   NAD+ + CoA + Acetaldehyde <-> NADH + Acetyl-CoA + H+  (cytoplasm)
   Note: Included by getKEGGModelForOrganism (using HMMs)